KE4 : Uncoupling, eNOS leads to KE6 : Depletion, Nitric Oxide
Key event relationship 956, AOP-Wiki
Upstream event: KE4 : Uncoupling, eNOS
Downstream event: KE6 : Depletion, Nitric Oxide

Taxa (evidence): Homo sapiens (high), Bos taurus (high), Rattus norvegicus (high)
Life stages: All life stages (high)
Sex: Unspecific (high)

Part of:
- Peptide Oxidation Leading to Hypertension (AOP 149)

Description:
The uncoupling of eNOS occurs through a number of mechanisms like BH4 depletion or S-glutathionylation of eNOS and leads to a reduction in NO bioavailability and an elevation in superoxide production, contributing to endothelial dysfunction (Zweier et al., 2011).

Biological plausibility:
It is well-established that uncoupling of eNOS causes eNOS to switch from producing NO to generating superoxides (Förstermann and Münzel, 2006). Many studies that reported BH4 depletion leading to eNOS uncoupling or S-glutathionylation leading to eNOS uncoupling measured levels of NO and superoxide which are indicative of eNOS uncoupling.

Empirical evidence:
Include consideration of temporal concordance here
Multiple experiments demonstrated that eNOS uncoupling results in increased superoxide formation and decreased NO production, which provide strong empirical support for this KER.
Prolonged myocardial ischemia (>30 min) in isolated rat hearts decreased eNOS activity (58% reduction) and increased superoxide generation from <0.01 relative fluorescence unit/mg to 0.3 as measured using a fluorescence detector-based assay (Dumitrescu et al., 2007). Similarly, cardiac reperfusion patients had decreased eNOS activity (40% reduction) and increased superoxide production from 37.83 to 65.02 light unit/s/mg as detected using lucigenin-enhanced chemiluminescence (Jayaram et al., 2015).
In BAECs, treatment with 10 mmol/L DAHP or 25 μM 4-HNE for 24 hours led to a reduction in NO (control: 1678 pmol/mg, DAHP: 1274 pmol/mg, 4-HNE: 1106 pmol/mg) and increased superoxide formation (control: 59 pmol/mg, DAHP: 97 pmol/mg, 4-HNE: 122 pmol/mg) (Whitsett et al., 2007). Similar results were observed in another study using DAHP-treated BAECs; superoxide was increased (control: 100%, DAHP: 257%) and NO was decreased (control: 96%, DAHP: 60%) (Wang et al., 2008).
In BAECs undergoing hypoxia and reoxygenation (H/R), NO decreased from 34.2±1.7% to 63.7±3.0% and superoxide increased from relative intensity of 3.5 to 49.2, demonstrating that these key events are modulated together (De Pascali et al., 2014).
BCNU (25 μM, 80 μM) resulted in increased superoxide (25 μM: 432 fluorescence intensity, 80 μM:759 fluorescence intensity) and decreased NO (25 μM: 61%, 80 μM:36%) in a dose-dependent manner in BAECs (Chen et al., 2010).
Exposure to 50 μmol/L peroxynitrite for 3 hours led to an increase in superoxide from 2 nmol/min/well to 8.6 nmol/min/well and a decrease in NO from 90% to 6.5% in BAECs (Zou et al., 2002).

Uncertainties and inconsistencies:
There are no uncertainties or inconsistencies.

Quantitative understanding:
Is it known how much change in the first event is needed to impact the second? Are there known modulators of the response-response relationships? Are there models or extrapolation approaches that help describe those relationships?
The uncoupling of eNOS automatically results in NO depletion and increased superoxide production. The experimental studies above included a number of modulators of the response-response relationship, such as peroxynitrite, BCNU, and DAHP.

Taxonomic applicability:
The relationship between NO depletion and eNOS uncoupling was observed in humans, cows, and rats as demonstrated by the above studies.

References:
Chen, X., Xu, J., Feng, Z., Fan, M., Han, J., and Yang, Z. (2010). Simvastatin combined with nifedipine enhances endothelial cell protection by inhibiting ROS generation and activating Akt phosphorylation. Acta Pharmacol. Sin. 31, 813–820.
De Pascali, F., Hemann, C., Samons, K., Chen, C.-A., and Zweier, J.L. (2014). Hypoxia and reoxygenation induce endothelial nitric oxide synthase uncoupling in endothelial cells through tetrahydrobiopterin depletion and S-glutathionylation. Biochemistry (Mosc.) 53, 3679–3688.
Dumitrescu, C., Biondi, R., Xia, Y., Cardounel, A.J., Druhan, L.J., Ambrosio, G., and Zweier, J.L. (2007). Myocardial ischemia results in tetrahydrobiopterin (BH4) oxidation with impaired endothelial function ameliorated by BH4. Proc. Natl. Acad. Sci. U. S. A. 104, 15081–15086.
Förstermann, U., and Münzel, T. (2006). Endothelial nitric oxide synthase in vascular disease: from marvel to menace. Circulation 113, 1708–1714.
Jayaram, R., Goodfellow, N., Zhang, M.H., Reilly, S., Crabtree, M., De Silva, R., Sayeed, R., and Casadei, B. (2015). Molecular mechanisms of myocardial nitroso-redox imbalance during on-pump cardiac surgery. Lancet Lond. Engl. 385 Suppl 1, S49.
Wang, S., Xu, J., Song, P., Wu, Y., Zhang, J., Chul Choi, H., and Zou, M.-H. (2008). Acute inhibition of guanosine triphosphate cyclohydrolase 1 uncouples endothelial nitric oxide synthase and elevates blood pressure. Hypertension 52, 484–490.
Whitsett, J., Picklo, M.J., and Vasquez-Vivar, J. (2007). 4-Hydroxy-2-nonenal increases superoxide anion radical in endothelial cells via stimulated GTP cyclohydrolase proteasomal degradation. Arterioscler. Thromb. Vasc. Biol. 27, 2340–2347.
Zou, M.-H., Hou, X.-Y., Shi, C.-M., Nagata, D., Walsh, K., and Cohen, R.A. (2002). Modulation by peroxynitrite of Akt- and AMP-activated kinase-dependent Ser1179 phosphorylation of endothelial nitric oxide synthase. J. Biol. Chem. 277, 32552–32557.
Zweier, J.L., Chen, C.-A., and Druhan, L.J. (2011). S-glutathionylation reshapes our understanding of endothelial nitric oxide synthase uncoupling and nitric oxide/reactive oxygen species-mediated signaling. Antioxid. Redox Signal. 14, 1769–1775.